Maz (MGI:MGI:1338823)
GO-CAM causal activity model. Organism: Mus musculus.

Annotated activities:
- Maz has DNA-binding transcription factor activity, RNA polymerase II-specific; input Six4; occurs in cell of skeletal muscle [PMID 18710939]
- Maz has DNA-binding transcription factor activity, RNA polymerase II-specific; input Ckm; occurs in cell of skeletal muscle [PMID 18710939]
- Maz has RNA polymerase II cis-regulatory region sequence-specific DNA binding; input Rag2 [PMID 15094381]
- Maz has chromatin binding; input Efnb2 [PMID 19268698]
- Maz has chromatin binding; input Ckm; occurs in cell of skeletal muscle [PMID 18710939]
- Maz acts causally upstream of or within positive regulation of transcription by RNA polymerase II [PMID 18710939]
- Maz acts causally upstream of or within positive regulation of transcription by RNA polymerase II (input Rag2) [PMID 15094381]
- Maz has protein binding; input Dcc [PMID 11527412]
Other statements:
- Maz (located in cytoplasm) [PMID 11527412]
- Maz (located in nucleus) [PMID 15094381]